MNXR183668: reaction in the MetaNetX namespace

Reaction: an unknown oxygen source + coclaurine = (S)-6-O-methylnorlaudanosoline
Not balanced or not checked.
Compounds:
- an unknown oxygen source (MNXM1100577; seedM:cpd32965)
- coclaurine (MNXM1370977; chebi:58481), C17H20NO3, charge 1, SMILES COC1=CC2=C(C=C1O)C(CC1=CC=C(O)C=C1)[NH2+]CC2
- (S)-6-O-methylnorlaudanosoline (MNXM2340; chebi:27460), C17H19NO4, charge 0, SMILES COC1=C(O)C=C2C(=C1)CCN[C@H]2CC1=CC(O)=C(O)C=C1

The same reaction in each source database:
- ModelSEED rxn40788: Coclaurine + an unknown oxygen source = 6-O-Methylnorlaudanosoline
